# Pyrantel (INN)
KEGG drug D08451
Also called: Konvermex (TN)

[Properties]
Formula: C11H14N2S
Exact mass: 206.0878
Mol weight: 206.31

[Efficacy]
Anthelmintic

[Classification]
Anatomical Therapeutic Chemical (ATC) classification > P ANTIPARASITIC PRODUCTS, INSECTICIDES AND REPELLENTS > P02 ANTHELMINTICS > P02C ANTINEMATODAL AGENTS > P02CC Tetrahydropyrimidine derivatives > P02CC01 Pyrantel
Antimicrobials > Antiparasitics > Antinematodal agents > Tetrahydropyrimidine derivatives

[Comment]
Tetrahydropyrimidine derivative
Same as: C07409
ATC code: P02CC01
Chemical structure group: DG01025
Product (DG01025): D00486<JP>

[Cross-references]
CAS: 15686-83-6
PubChem: 96025137
LigandBox: D08451
NIKKAJI: J15.629I
